Automatic matches of the figure's words to Homo sapiens gene names (unchecked): HK1, G6PD, PFKM, ENO2, ENO1, LDHA, PDK1, PDK2, ME1, ME2, PFKP
Automatic matches of the figure's words to Mus musculus gene names (unchecked): Hk1, Pfkm, Eno2, Eno1, Ldha, Pdk1, Pdk2, Pcx, Me1, Me2, Pfkp

Caption: Schematics show glycolysis and pyruvate metabolism annotated with the mRNAs and proteins analyzed in this study in cerebellum from 3- or 5-week old WT and Npc1 -/- mice. Green squares: increased mRNA or protein levels. Red ovals: decreased mRNA or protein levels. No colour: unchanged mRNA or protein levels. PPP: pentose phosphate pathway. The grey shading represents the mitochondrial compartment. The proposed effects on the metabolic pathways are depicted by the thickness of the arrows.
Paper: Pre-Symptomatic Activation of Antioxidant Responses and Alterations in Glucose and Pyruvate Metabolism in Niemann-Pick Type C1-Deficient Murine Brain. Barry E. Kennedy, et al. PLoS One. 2013;8(12):e82685. PMC3867386, F8
Pathway figure: Pre-Symptomatic Activation of Antioxidant Responses and Alterations in Glucose and Pyruvate Metabolism in Niemann-Pick Type C1-Deficient Murine Brain
